EC 3.1.1.74: cutinase (BRENDA) (part 1 of 10)
Reaction: cutin + H2O = 2 cutin monomers
Class: Hydrolases > Acting on ester bonds > Carboxylic-ester hydrolases
Synonyms: More, cutin esterase, Cut1, cutinase, cutinase-1, CcCUT1, cutinolytic polyesterase, Thcut1, THCUT1 protein, fungal cutinase, HIc, CDEF1, cuticle destructing factor 1, cutin hydrolase, CUTAB1, FspC, Cut2, Tfu_0883, acidic cutinase, LC-cutinase, cutinase 1, cutinase 2, Thc_Cut1, CLE, cutinase-like enzyme, Thc_Cut2, PET hydrolase, cut-2.KW3, Cut190, CutB, Cut 5a, CutL1, Cut5a, MYCTH_2110987, CutL, TRIREDRAFT_60489, Cut11
MetaCyc pathways: propane degradation I

Protein in Fusarium solani: cutinase I and cutinase II; pisi [Purdy 1975a]; pisi [Purdy 1975b, Mannesse 1995, Soliday 1976, Brissos 2008a, Chen 2008, Brissos 2008b, Pio 2009, Eberl 2009]; studied in [Longhi 1996, Martinez 1994, Mannesse 1997, Goncalves 2000, Longhi 1999, Ternstrom 2005, Melo 2003, Otzen 2007, Baptista 2008, Matama 2006, Walz 2007, Ruiu 2006, Liu 2009, Baker 2012, Dedieu 2013]; CUT1 (P00590) (pisi) [Egmond 2000]; CUT1 (P00590) (pisi 4) [Poulsen 2006]; CUT1 (P00590) [Sehgal 2007, Araujo 2007, Nyon 2009, Kwon 2009]; CUT1 (P00590) (recombinantly expressed in Escherichia coli) [Pedersen 2006]; CUT1 (P00590) (Cut1; gene cut1, the organism harbors two cutinases) [Chen 2013]
Natural substrates and products in Fusarium solani: cutin + H2O -> cutin monomers (cutinases perform their catalysis in two discrete steps, with a covalent intermediate that links the catalytic serine to the carbonyl group of the ester being hydrolyzed) [Chen 2013]; cutinases are capable of catalyzing esterification and transesterification. The enzyme prefers triacylglyceride substrates with short acyl groups [Chen 2013]
Substrates and products in Fusarium solani: 4-nitrophenyl acetate + H2O -> 4-nitrophenol + acetate [Purdy 1975a, Goncalves 2000, Liu 2009, Chen 2013]; 4-nitrophenyl dodecanoate + H2O -> 4-nitrophenol + dodecanoate [Purdy 1975a]; 4-nitrophenyl octanoate + H2O -> 4-nitrophenol + octanoate [Purdy 1975a]; cutin + H2O -> ? (product: dihydroxyhexadecanoic acid, cutin monomer + cutin oligomers) [Purdy 1975a]; cyclohexyl hexadecanoate + H2O -> hexadecanoic acid + cyclohexanol [Purdy 1975a]; hexadecyl hexadecanoate + H2O -> hexadecanoic acid + hexadecanol (weak activity) [Purdy 1975a]; methyl hexadecanoate + H2O -> hexadecanoic acid + methanol [Purdy 1975a]; p-nitrophenyl acetate + H2O -> p-nitrophenol + acetate [Purdy 1975a, Goncalves 2000]; p-nitrophenyl hexanoate + H2O -> p-nitrophenol + hexanoate [Purdy 1975a]; p-nitrophenylbutanoate + H2O -> p-nitrophenol + butanoate [Purdy 1975a, Goncalves 2000, Longhi 1999, Soliday 1976]; p-nitrophenyldecanoate + H2O -> p-nitrophenol + decanoate [Purdy 1975a]; cutin + H2O -> ? [Purdy 1975b, Longhi 1996, Mannesse 1995, Martinez 1994, Mannesse 1997, Goncalves 2000, Longhi 1999, Soliday 1976, Egmond 2000]; triglyceride + H2O -> ? (triglycerides in which one of the primary acyl ester functions has been replaced by an alkyl grpup and the secondary acyl ester bond has been replaced by an acyl amino bond. The activity is very sensitive to the length and distribution of the acyl chains, the highest activity is found when the chains at position 1 and 3 contain three or four carbon atoms) [Mannesse 1995]; catalytic triad: S120, H188, D175. Presence of a preformed oxyanion hole [Martinez 1994]; p-nitrophenyl butyrate + H2O -> p-nitrophenol + butyrate [Pedersen 2006, Matama 2006, Brissos 2008a, Chen 2008]; polyamide + H2O -> ? [Araujo 2007]; polyethylene terephthalate + H2O -> terephthalate + ? [Araujo 2007]; p-nitrophenyl butyrate + H2O -> p-nitrophenol + butyrate (molecular modelling allows the synthesis of a solid-phase combinatorial library of triazine-based synthetic affinity compounds that is assessed for binding cutinase with high affinity while preserving enzyme functionality. Detection of binding ligands, in which immobilized cutinase retains 3060% of its enzymatic activity as compared to free enzyme) [Ruiu 2006]; cutin + H2O -> cutin monomers (product: main products: hexadecaoic acid, octadecaoic acid, and 10,16-dihydroxyhexadecaoic acid) [Chen 2008]; major difference between the structures is in the position of the loop connecting beta5 and alpha5 (Gly196Phe205 in Glomerella cingulata cutinase and Gly180Leu189 in Fusarium solani cutinase). Consequence of the repositioning of the loop is that the active-site regions of the enzymes differ substantially in the location of the putative catalytic histidine (His188 of Fusarium solani cutinase and His204 of Glomerella cingulata cutinase) [Nyon 2009]
Substrates and products in Fusarium solani: 4-nitrophenyl phosphate + H2O -> 4-nitrophenol + phosphate [Brissos 2008b]; 4-nitrophenyl butyrate + H2O -> 4-nitrophenol + butyrate [Liu 2009, Baker 2012, Chen 2013, Dedieu 2013]; 4-nitrophenyl hexanoate -> 4-nitrophenol + hexanoate [Liu 2009]; 4-nitrophenyl valerate -> 4-nitrophenol + pentanoate [Liu 2009]; 2-hydroxyethyl benzoate + H2O -> ethane-1,2-diol + benzoate (is hydrolyzed after 24 h of incubation of bisbenzoyloxyethyl terephthalate) [Eberl 2009]; bis(2-hydroxyethyl)terephthalate + H2O -> ? (fast hydrolysis after treatment for 30 min) [Eberl 2009]; bisbenzoyloxyethyl terephthalate + H2O -> terephthalic acid + mono(2-hydroxyethyl) terephthalate + bis(2-hydroxyethyl)terephthalate + benzoic acid + 2-hydroxyethyl benzoate [Eberl 2009]; tributyrin + H2O -> ? [Kwon 2009]; tricaprylin + H2O -> ? [Kwon 2009]; triolein + H2O -> ? [Kwon 2009, Chen 2013]; 4-nitrophenyl hexanoate + H2O -> 4-nitrophenol + hexanoate [Chen 2013]; 4-nitrophenyl valerate + H2O -> 4-nitrophenol + valerate [Chen 2013]; cutin + H2O -> cutin monomers [Chen 2013]; the cuticle layer of a cotton fiber has a complicated composition that includes cutin, wax, pectin and protein, and both the wax and cutin can be hydrolysed by the cutinase. The cutinase can modify the surface of synthetic fibers, like polyesters, polyamides, acrylics, and cellulose acetate, and improve their wettability and dyeability [Chen 2013]; tributyrin + H2O -> butyric acid + 1,2-dibutyrylglycerol [Chen 2013]; trioctanoin + H2O -> ? [Chen 2013]
Activators (+) in Fusarium solani: pseudo-activation in presence of sodium bis(2-ethylhexyl)ester sulfosuccinic acid and hexadecyltrimethyl-ammoniumbromide [Goncalves 2000]; absence of interfacial activation [Longhi 1999]; sodium dioctyl sulfosuccinate (in the absence of surfactant the S54D variant catalytic activity is similar to that of the wild type cutinase, whereas L153Q and T179C variants show a lower activity) [Brissos 2008a]; water:surfactant molar rate has a marked influence on the enzyme activity, with the best results in the range between 5 and 8. The use of detergents improves the reaction yield during wetting of cotton fibers. Increase in the stereoselectivity of the primary hydroxyl group acylation is obtained through the preincubation of the enzyme in the presence of the substrate diol 1, there is no correlation with the incubation time [Pio 2009]; no activation in the presence of Triton X-100 due to the absence of a lid covering the active site pocket [Eberl 2009]; Pichia pastoris expressing the native non-tagged cutinase exhibits about 2- and 3fold higher values of protein amount and cutinase activity in the culture supernatant, respectively, than those containing the C-terminal tagged cutinase [Kwon 2009]
Inhibitors (-) in Fusarium solani: diisopropyl fluorophosphate [Purdy 1975a, Soliday 1976]; paraoxon [Purdy 1975a, Soliday 1976, Walz 2007, Dedieu 2013]; Diethyl p-nitrophenyl phosphate (covalent) [Martinez 1994]; 4-nitrophenyl P-methyl-N-octylphosphonamidoate [Mannesse 1997]; O-(4-nitrophenyl) S-octyl methylphosphonothioate [Mannesse 1997]; O-methyl-O-(p-nitrophenyl)octylphosphonate [Mannesse 1997]; O-octyl-O-(p-nitrophenyl)ethylphosphonate [Mannesse 1997]; O-octyl-O-(p-nitrophenyl)methylphosphonate [Mannesse 1997]; sodium bis(2-ethylhexyl)ester sulfosuccinic acid (pseudo-competitive inhibitor) [Goncalves 2000]; ANS (binds strongly to native cutinase as a noncompetitive inhibitor with up to 5 ANS per cutinase molecule. The first ANS molecule stabilizes cutinase. The last 4 ANS molecules decrease Tm by up to 7°C) [Pedersen 2006]; 2-[(ethylsulfanyl)methyl]phenyl hydrogen methylcarbonimidate [Walz 2007]; Carbaryl [Walz 2007]; carbofuran [Walz 2007]; chlorpyrifos-methyl (upon chloroperoxidase oxidation, chlorpyrifos-methyl shows a very strong cutinase inhibition as compared to the corresponding oxon standard) [Walz 2007]; chlorpyrifos-methyl oxon [Walz 2007]; methomyl [Walz 2007]; except for methomyl no significant effects of chloroperoxidase oxidation on the inhibition strength of insecticidal carbamates can be detected. No inhibition by malathion and malaoxon [Walz 2007]; oxidized malathion (oxidized malathion, contrarily to malaoxon, reveals cutinase inhibition) [Walz 2007]; paraoxon-methyl [Walz 2007]; primicarb [Walz 2007]; propoxur [Walz 2007]; sodium dioctyl sulfosuccinate [Brissos 2008a]; 3-phenethylthio-1,1,1-trifluoropropan-2-one [Nyon 2009]; Diethyl p-nitrophenyl phosphate (E600) [Nyon 2009]; inhibition by organophosphate pesticides. Carbamate pesticides reveal an efficient cutinase inhibitor effect, though less potent than the organophosphates [Pio 2009]
Ki in Fusarium solani: 0.44 mM for sodium dioctyl sulfosuccinate (L153Q mutant) [Brissos 2008a]; 0.46 mM for sodium dioctyl sulfosuccinate (T179C mutant) [Brissos 2008a]; 0.72 mM for sodium dioctyl sulfosuccinate (wild type) [Brissos 2008a]; 1.38 mM for sodium dioctyl sulfosuccinate (S54D mutant) [Brissos 2008a]
KM in Fusarium solani: 0.35 mM for p-nitrophenylbutanoate (cutinase I) [Purdy 1975a]; 0.36 mM for p-nitrophenyldecanoate (cutinase II) [Purdy 1975a]; 0.45 mM for p-nitrophenyldodecanoate (cutinase II) [Purdy 1975a]; 0.48 mM for p-nitrophenyldecanoate (cutinase I) [Purdy 1975a]; 0.56 mM for p-nitrophenyldodecanoate (cutinase I) [Purdy 1975a]; 0.59 mM for 4-nitrophenyl octanoate (cutinase II) [Purdy 1975a]; 0.75 mM for p-nitrophenylbutanoate (cutinase II) [Purdy 1975a]; 0.86 mM for 4-nitrophenyl hexanoate (cutinase II) [Purdy 1975a]; 0.88 mM for 4-nitrophenyl octanoate (cutinase I) [Purdy 1975a]; 0.89 mM for 4-nitrophenyl hexanoate (cutinase I) [Purdy 1975a]; 6.8 mM for 4-nitrophenyl acetate (cutinase I) [Purdy 1975a]; 9.7 mM for 4-nitrophenyl acetate (cutinase II) [Purdy 1975a]; Km-values in presence of surfactants [Goncalves 2000]; 0.47 mM for p-nitrophenylbutanoate (without surfactant) [Goncalves 2000]; 3 mM for 4-nitrophenyl acetate (without surfactant) [Goncalves 2000]; 0.000121 mM for p-nitrophenyl butyrate (20°C, pH 8, no additive) [Pedersen 2006]; 0.2 mM for p-nitrophenyl butyrate (T179C mutant, sodium dioctyl sulfosuccinate concentration = 0 mM) [Brissos 2008a]; 0.31 mM for p-nitrophenyl butyrate (L153Q mutant, sodium dioctyl sulfosuccinate concentration = 0 mM) [Brissos 2008a]; 0.33 mM for p-nitrophenyl butyrate (S54D mutant, sodium dioctyl sulfosuccinate concentration = 0 mM) [Brissos 2008a]; 0.35 mM for p-nitrophenyl butyrate (wild type, sodium dioctyl sulfosuccinate concentration = 0 mM) [Brissos 2008a]; 0.48 mM for p-nitrophenyl butyrate (wild type, sodium dioctyl sulfosuccinate concentration = 0.5 mM) [Brissos 2008a]; 0.49 mM for p-nitrophenyl butyrate (T179Cmutant, sodium dioctyl sulfosuccinate concentration = 0.5 mM) [Brissos 2008a]; 0.66 mM for p-nitrophenyl butyrate (T179C mutant, sodium dioctyl sulfosuccinate concentration = 1 mM) [Brissos 2008a]; 0.69 mM for p-nitrophenyl butyrate (L153Q mutant, sodium dioctyl sulfosuccinate concentration = 0.5 mM) [Brissos 2008a]; 0.72 mM for p-nitrophenyl butyrate (S54D mutant, sodium dioctyl sulfosuccinate concentration = 1 mM) [Brissos 2008a]; 0.74 mM for p-nitrophenyl butyrate (S54D mutant, sodium dioctyl sulfosuccinate concentration = 0.5 mM) [Brissos 2008a]; 0.85 mM for p-nitrophenyl butyrate (wild type, sodium dioctyl sulfosuccinate concentration = 1 mM) [Brissos 2008a]; 1.08 mM for p-nitrophenyl butyrate (wild type, sodium dioctyl sulfosuccinate concentration = 2 mM) [Brissos 2008a]; 1.09 mM for p-nitrophenyl butyrate (T179C mutant, sodium dioctyl sulfosuccinate concentration = 1.5 mM) [Brissos 2008a]
KM in Fusarium solani: 1.12 mM for p-nitrophenyl butyrate (wild type, sodium dioctyl sulfosuccinate concentration = 1.5 mM) [Brissos 2008a]; 1.14 mM for p-nitrophenyl butyrate (S54D mutant, sodium dioctyl sulfosuccinate concentration = 1.5 mM) [Brissos 2008a]; 1.31 mM for p-nitrophenyl butyrate (L153Q mutant, sodium dioctyl sulfosuccinate concentration = 1 mM) [Brissos 2008a]; 1.56 mM for p-nitrophenyl butyrate (T179C mutant, sodium dioctyl sulfosuccinate concentration = 2 mM) [Brissos 2008a]; 1.74 mM for p-nitrophenyl butyrate (S54D mutant, sodium dioctyl sulfosuccinate concentration = 2 mM) [Brissos 2008a]; 3.57 mM for p-nitrophenyl butyrate (L153Q mutant, sodium dioctyl sulfosuccinate concentration = 1.5 mM) [Brissos 2008a]; 4.33 mM for p-nitrophenyl butyrate (L153Q mutant, sodium dioctyl sulfosuccinate concentration = 2 mM) [Brissos 2008a]; 0.00067 mM for 4-nitrophenyl acetate (in 14.5 mM Tris-HCl buffer, pH 7.5, 0.75% glycerol) [Liu 2009]; 0.00126 mM for 4-nitrophenyl butyrate (in 14.5 mM Tris-HCl buffer, pH 7.5, 0.75% glycerol) [Liu 2009]; 0.00148 mM for 4-nitrophenyl valerate (in 14.5 mM Tris-HCl buffer, pH 7.5, 0.75% glycerol) [Liu 2009]; 0.0015 mM for 4-nitrophenyl hexanoate (in 14.5 mM Tris-HCl buffer, pH 7.5, 0.75% glycerol) [Liu 2009]; comparison of kinetics of cutinases from different organisms, overview [Baker 2012]; 0.00136 mM for 4-nitrophenyl butyrate (pH 7.5, 25°C) [Baker 2012]
kcat in Fusarium solani: turnover numbers in presence of surfactants [Goncalves 2000]; 230 s-1 for 4-nitrophenyl acetate (without surfactant) [Goncalves 2000]; 539 s-1 for p-nitrophenylbutanoate (without surfactant) [Goncalves 2000]; 7900 s-1 for p-nitrophenyl butyrate (T179C mutant, sodium dioctyl sulfosuccinate concentration = 0 mM) [Brissos 2008a]; 9600 s-1 for p-nitrophenyl butyrate (T179Cmutant, sodium dioctyl sulfosuccinate concentration = 0.5 mM) [Brissos 2008a]; 11000 s-1 for p-nitrophenyl butyrate (L153Q mutant, sodium dioctyl sulfosuccinate concentration = 0 mM) [Brissos 2008a]; 11000 s-1 for p-nitrophenyl butyrate (T179C mutant, sodium dioctyl sulfosuccinate concentration = 1.5 mM) [Brissos 2008a]; 11100 s-1 for p-nitrophenyl butyrate (T179C mutant, sodium dioctyl sulfosuccinate concentration = 1 mM) [Brissos 2008a]; 11500 s-1 for p-nitrophenyl butyrate (T179C mutant, sodium dioctyl sulfosuccinate concentration = 2 mM) [Brissos 2008a]; 13800 s-1 for p-nitrophenyl butyrate (wild type, sodium dioctyl sulfosuccinate concentration = 2 mM) [Brissos 2008a]; 14700 s-1 for p-nitrophenyl butyrate (S54D mutant, sodium dioctyl sulfosuccinate concentration = 0 mM) [Brissos 2008a]; 15200 s-1 for p-nitrophenyl butyrate (wild type, sodium dioctyl sulfosuccinate concentration = 1.5 mM) [Brissos 2008a]; 15500 s-1 for p-nitrophenyl butyrate (wild type, sodium dioctyl sulfosuccinate concentration = 0.5 mM) [Brissos 2008a]; 15600 s-1 for p-nitrophenyl butyrate (wild type, sodium dioctyl sulfosuccinate concentration = 0 mM) [Brissos 2008a]; 16000 s-1 for p-nitrophenyl butyrate (L153Q mutant, sodium dioctyl sulfosuccinate concentration = 0.5 mM) [Brissos 2008a]; 17400 s-1 for p-nitrophenyl butyrate (wild type, sodium dioctyl sulfosuccinate concentration = 1 mM) [Brissos 2008a]; 17900 s-1 for p-nitrophenyl butyrate (L153Q mutant, sodium dioctyl sulfosuccinate concentration = 1 mM) [Brissos 2008a]; 24200 s-1 for p-nitrophenyl butyrate (S54D mutant, sodium dioctyl sulfosuccinate concentration = 1 mM) [Brissos 2008a]; 24700 s-1 for p-nitrophenyl butyrate (S54D mutant, sodium dioctyl sulfosuccinate concentration = 0.5 mM) [Brissos 2008a]; 25200 s-1 for p-nitrophenyl butyrate (S54D mutant, sodium dioctyl sulfosuccinate concentration = 1.5 mM) [Brissos 2008a]; 25800 s-1 for p-nitrophenyl butyrate (L153Q mutant, sodium dioctyl sulfosuccinate concentration = 1.5 mM) [Brissos 2008a]; 28500 s-1 for p-nitrophenyl butyrate (L153Q mutant, sodium dioctyl sulfosuccinate concentration = 2 mM) [Brissos 2008a]
kcat in Fusarium solani: 32100 s-1 for p-nitrophenyl butyrate (S54D mutant, sodium dioctyl sulfosuccinate concentration = 2 mM) [Brissos 2008a]; 0.0072 s-1 for 4-nitrophenyl butyrate (pH 7.5, 25°C) [Baker 2012]
kcat/KM in Fusarium solani: 0.00000043 mM-1 s-1 for 4-nitrophenyl butyrate (in 14.5 mM Tris-HCl buffer, pH 7.5, 0.75% glycerol) [Liu 2009]; 0.0000023 mM-1 s-1 for 4-nitrophenyl hexanoate (in 14.5 mM Tris-HCl buffer, pH 7.5, 0.75% glycerol) [Liu 2009]; 0.00001017 mM-1 s-1 for 4-nitrophenyl valerate (in 14.5 mM Tris-HCl buffer, pH 7.5, 0.75% glycerol) [Liu 2009]; 0.00004217 mM-1 s-1 for 4-nitrophenyl acetate (in 14.5 mM Tris-HCl buffer, pH 7.5, 0.75% glycerol) [Liu 2009]; 0.0053 mM-1 s-1 for 4-nitrophenyl butyrate (pH 7.5, 25°C) [Baker 2012]; 42.4 mM-1 s-1 for 4-nitrophenyl acetate (pH and temperature not specified in the publication) [Chen 2013]
Function in Fusarium solani: physiological function (cutinases are hydrolytic enzymes that share properties of lipases and esterases, and also display the unique characteristic of being active regardless of the presence of an interface) [Pio 2009]; biophysical parameters of cutinase as a function of pH, overview [Baker 2012]; evolution (cutinases are serine hydrolases that belong to the alpha/beta-hydrolase superfamily, which is divided into 2 eukaryotic and one prokaryotic subgroup, phylogenetic tree, overview. They possess a classical Ser-His-Asp catalytic triad, in which the catalytic serine is exposed to solvent. Because cutinases lack the hydrophobic lid that covers the active site serine in true lipases, the cutinase active site is large enough to accommodate the high-molecular-weight substrate cutin, and some of them can also hydrolyse high-molecular-weight synthetic polyesters) [Chen 2013]; malfunction (specific inhibition of the enzyme blocks infectivity in several pathogen/host systems) [Chen 2013]; structure-activity relationship analysis, active site structure, the enzyme possesses a classical Ser-His-Asp catalytic triad, in which the catalytic serine is exposed to solvent, the catalytic triad, formed by S120, H188, D175, and key residues in the oxyanion hole, S42 and Q121, are important for stabilizing the transitions states in the acylation/deacylation steps of the enzyme mechanism [Chen 2013]; physiological function (role of cutinase in the infection of plants by fungi. Fungal spores landing on the plant cuticle respond to cutin monomers by expressing cutinase) [Chen 2013]
Localisation in Fusarium solani: extracellular [Purdy 1975a, Purdy 1975b, Soliday 1976, Nyon 2009, Brissos 2008b, Chen 2013]
Source tissue in Fusarium solani: culture medium [Purdy 1975a, Purdy 1975b, Soliday 1976]; optimization of culture conditions for heterologous expression of the enzyme, overview [Chen 2013]
Variants in Fusarium solani: A199C (comparative structural analysis of native enzyme and mutant enzymes) [Longhi 1996]; A85F (crystallizes in a form different from the native enzyme) [Longhi 1996]; L114C (comparative structural analysis of native enzyme and mutant enzymes) [Longhi 1996]; L189F (comparative structural analysis of native enzyme and mutant enzymes) [Longhi 1996]; L81G/L182G (comparative structural analysis of native enzyme and mutant enzymes) [Longhi 1996]; N172K (comparative structural analysis of native enzyme and mutant enzymes) [Longhi 1996]; N172K/R196E (comparative structural analysis of native enzyme and mutant enzymes) [Longhi 1996]; N172K/R196E (crystallizes in a form different from the native enzyme) [Longhi 1996]; N84A (comparative structural analysis of native enzyme and mutant enzymes) [Longhi 1996]; N84D (crystallizes in a form different from the native enzyme) [Longhi 1996]; N84L (comparative structural analysis of native enzyme and mutant enzymes) [Longhi 1996]; N84W (comparative structural analysis of native enzyme and mutant enzymes) [Longhi 1996]; Q121L (comparative structural analysis of native enzyme and mutant enzymes) [Longhi 1996]; R156L (comparative structural analysis of native enzyme and mutant enzymes) [Longhi 1996]; R17E/N172K (comparative structural analysis of native enzyme and mutant enzymes) [Longhi 1996]; R196E (crystallizes in a form different from the native enzyme) [Longhi 1996]; S120C (comparative structural analysis of native enzyme and mutant enzymes) [Longhi 1996]; S129C (comparative structural analysis of native enzyme and mutant enzymes) [Longhi 1996]; S213C (comparative structural analysis of native enzyme and mutant enzymes) [Longhi 1996]; S42A (comparative structural analysis of native enzyme and mutant enzymes) [Longhi 1996]; S92C (comparative structural analysis of native enzyme and mutant enzymes) [Longhi 1996]; T144C (comparative structural analysis of native enzyme and mutant enzymes) [Longhi 1996]; T45A (comparative structural analysis of native enzyme and mutant enzymes) [Longhi 1996]; T80P (comparative structural analysis of native enzyme and mutant enzymes) [Longhi 1996]; Y119H (comparative structural analysis of native enzyme and mutant enzymes) [Longhi 1996]; Y38F (comparative structural analysis of native enzyme and mutant enzymes) [Longhi 1996]; A85F (optimal activity with triglyceride anolgues shifts towards slightly longer acyl ester chains) [Mannesse 1995]; A85F/G82A (optimal activity with triglyceride anolgues shifts towards slightly longer acyl ester chains) [Mannesse 1995]
Variants in Fusarium solani: A85W (optimal activity with triglyceride anolgues shifts towards slightly longer acyl ester chains) [Mannesse 1995]; G82A (mutation has no influence on enzymatic properties) [Mannesse 1995]; S54W (mutation has no influence on enzymatic) [Mannesse 1995]; N84A (26.5% of the activity of the wild-type enzyme with p-nitrophenylbutanoate as substrate) [Longhi 1999]; N84D (0.16% of the activity of the wild-type enzyme with p-nitrophenylbutanoate as substrate) [Longhi 1999]; N84L (3.0% of the activity of the wild-type enzyme with p-nitrophenylbutanoate as substrate) [Longhi 1999]; N84W (0.11% of the activity of the wild-type enzyme with p-nitrophenylbutanoate as substrate) [Longhi 1999]; S42A (0.22% of the activity of the wild-type enzyme with p-nitrophenylbutanoate as substrate) [Longhi 1999]; A29S (64% of the activity of the wild-type enzyme) [Soliday 1976]; A164R (41% of the activity of the wild-type enzyme) [Egmond 2000]; A185L (96% of the activity of the wild-type enzyme) [Egmond 2000]; A195S (38% of the activity of the wild-type enzyme) [Egmond 2000]; A199C (no activity) [Egmond 2000]; A79G (50% of the activity of the wild-type enzyme) [Egmond 2000]; A85F (136% of the activity of the wild-type enzyme) [Egmond 2000]; A85W (5% of the activity of the wild-type enzyme) [Egmond 2000]; D111N (39% of the activity of the wild-type enzyme) [Egmond 2000]; D134S (37% of the activity of the wild-type enzyme) [Egmond 2000]; D83S (62% of the activity of the wild-type enzyme) [Egmond 2000]; E201K (54% of the activity of the wild-type enzyme) [Egmond 2000]; G192Q (44% of the activity of the wild-type enzyme) [Egmond 2000]; G26A (32% of the activity of the wild-type enzyme) [Egmond 2000]; I183F (25% of the activity of the wild-type enzyme) [Egmond 2000]; I204K (66% of the activity of the wild-type enzyme) [Egmond 2000]; I24S (4% of the activity of the wild-type enzyme) [Egmond 2000]; K151R (29% of the activity of the wild-type enzyme) [Egmond 2000]; K168L (83% of the activity of the wild-type enzyme) [Egmond 2000]; L114Y (20% of the activity of the wild-type enzyme) [Egmond 2000]; L182W (19% of the activity of the wild-type enzyme) [Egmond 2000]; L189F (109% of the activity of the wild-type enzyme) [Egmond 2000]; L99K (78% of the activity of the wild-type enzyme) [Egmond 2000]; M98C (35% of the activity of the wild-type enzyme) [Egmond 2000]; the insertion mutant 49aILe shows 52% of the activity of the wild-type enzyme [Egmond 2000]; N161D (63% of the activity of the wild-type enzyme) [Egmond 2000]
Variants in Fusarium solani: N172K (45% of the activity of the wild-type enzyme) [Egmond 2000]; N33S (74% of the activity of the wild-type enzyme) [Egmond 2000]; N84A (5% of the activity of the wild-type enzyme) [Egmond 2000]; N84D (no activity) [Egmond 2000]; N84L (5% of the activity of the wild-type enzyme) [Egmond 2000]; R156E (79% of the activity of the wild-type enzyme) [Egmond 2000]; R156K (115% of the activity of the wild-type enzyme) [Egmond 2000]; R156L (71% of the activity of the wild-type enzyme) [Egmond 2000]; R17E (34% of the activity of the wild-type enzyme) [Egmond 2000]; R17N (31% of the activity of the wild-type enzyme) [Egmond 2000]; R196E (45% of the activity of the wild-type enzyme) [Egmond 2000]; R196K (38% of the activity of the wild-type enzyme) [Egmond 2000]; R196L (44% of the activity of the wild-type enzyme) [Egmond 2000]; R208A (64% of the activity of the wild-type enzyme) [Egmond 2000]; R78L (49% of the activity of the wild-type enzyme) [Egmond 2000]; R78N (34% of the activity of the wild-type enzyme) [Egmond 2000]; R88A (39% of the activity of the wild-type enzyme) [Egmond 2000]; R96N (57% of the activity of the wild-type enzyme) [Egmond 2000]; S120A (no activity) [Egmond 2000]; S42A (no activity) [Egmond 2000]; S54E (34% of the activity of the wild-type enzyme) [Egmond 2000]; S54K (96% of the activity of the wild-type enzyme) [Egmond 2000]; S54W (89% of the activity of the wild-type enzyme) [Egmond 2000]; S82R (50% of the activity of the wild-type enzyme) [Egmond 2000]; T144C (54% of the activity of the wild-type enzyme) [Egmond 2000]; T167L (54% of the activity of the wild-type enzyme) [Egmond 2000]; T173K (119% of the activity of the wild-type enzyme) [Egmond 2000]; T179Y (131% of the activity of the wild-type enzyme) [Egmond 2000]; T18V (90% of the activity of the wild-type enzyme) [Egmond 2000]; T19V (35% of the activity of the wild-type enzyme) [Egmond 2000]; T45A (98% of the activity of the wild-type enzyme) [Egmond 2000]; T45K (74% of the activity of the wild-type enzyme) [Egmond 2000]; T50V (25% of the activity of the wild-type enzyme) [Egmond 2000]; T80D (32% of the activity of the wild-type enzyme) [Egmond 2000]; W69Y (12% of the activity of the wild-type enzyme) [Egmond 2000]; Y38F (62% of the activity of the wild-type enzyme) [Egmond 2000]; S120A (the mutant enzyme casries a 15 amino acid pro-peptide. The pro-peptide is affected by the presence of the micellar substrate) [Poulsen 2006]; L182A (shows the one- and two-fold higher ability to biodegrade aliphatic polyamide substrates. Activity with polyethylene terephthalate fibers is 5.3fold higher than wild-type enzyme, activity with polyamide 6,6 fiber is 119% of wild-type activity) [Araujo 2007]
Variants in Fusarium solani: L189A (activity with polyethylene terephthalate fibers is 78% of wild-type enzyme, activity with polyamide 6,6 fiber is 94% of wild-type activity) [Araujo 2007]; L81A (activity with polyethylene terephthalate fibers is 4fold higher than wild-type enzyme, activity with polyamide 6,6 fiber is 98% of wild-type activity) [Araujo 2007]; N84A (activity with polyethylene terephthalate fibers is 1.7fold higher than wild-type enzyme, activity with polyamide 6,6 fiber is 93% of wild-type activity) [Araujo 2007]; V184A (activity with polyethylene terephthalate fibers is 2fold higher than wild-type enzyme, activity with polyamide 6,6 fiber is 98% of wild-type activity) [Araujo 2007]; L153Q (L153Q mutation also reduces the development of hydrophobic solvent accessible patches) [Brissos 2008a]; S54D (S54D mutant of cutinase is significantly more resistant to sodium dioctyl sulfosuccinate denaturation than the wild type) [Brissos 2008a]; T179C (T179C mutation located close to the active centre and to disulfide bond Cys171-Cys178 introduced changes in the cutinase structure that are observed even in the cutinase region around the tryptophan residue. This mutation also reduces the development of hydrophobic solvent accessible patches) [Brissos 2008a]; A164E (amino acid substitution, 74% of wild-type activity) [Brissos 2008b]; A185T (amino acid substitution, 142% of wild-type activity) [Brissos 2008b]; G26P (amino acid substitution, 68% of wild-type activity) [Brissos 2008b]; G41A (amino acid substitution, 76% of wild-type activity) [Brissos 2008b]; K140D (amino acid substitution, 39% of wild-type activity) [Brissos 2008b]; K151M (amino acid substitution, 22% of wild-type activity) [Brissos 2008b]; K65P (amino acid substitution, 99% of wild-type activity) [Brissos 2008b]; L153A (amino acid substitution, 111% of wild-type activity) [Brissos 2008b]; L153Q (amino acid substitution, 145% of wild-type activity) [Brissos 2008b]; a complete saturation mutagenesis approach to search cutinase for amino acids contributing to increased stability in the presence of the anionic surfactant. Mutants showing substitutions in the large hydrophobic crevice (S54D, S57D, S61D, K65P, R196A), that is thought to be the region more involved in the unfolding by anionics, will be very important to obtain an enzyme less sensitive to AOT [Brissos 2008b]; R156K (amino acid substitution, 151% of wild-type activity) [Brissos 2008b]; R156N (amino acid substitution, 89% of wild-type activity) [Brissos 2008b]

References:
[Purdy 1975a] Purdy, R.E.; Kolattukudy, P.E. Hydrolysis of plant cuticle by plant pathogens. Properties of cutinase I, cutinase II, and a nonspecific esterase isolated from Fusarium solani pisi (1975), Biochemistry, 14, 2832-2840.
[Purdy 1975b] Purdy, R.E.; Kolattukudy, P.E. Hydrolysis of plant cuticle by plant pathogens. Purification, amino acid composition, and molecular weight of two isozymes of cutinase and a nonspecific esterase from Fusarium solani f. pisi (1975), Biochemistry, 14, 2824-2831.
[Longhi 1996] Longhi, S.; Nicolas, A.; Creveld, L.; Egmond, M.; Verrips, C.T.; de Vlieg, J.; Martinez, C.; Cambillau, C. Dynamics of Fusarium solani cutinase investigated through structural comparison among different crystal forms of its variants (1996), Proteins Struct. Funct. Genet., 26, 442-458.
[Mannesse 1995] Mannesse, M.L.M.; Cox, R.C.; Koops, B.C.; Verheij, H.M.; de Haas, G.H.; Egmond, M.R.; van der Hijden, H.T.W.M.; de Vlieg, J. Cutinase from Fusarium solani pisi hydrolyzing triglyceride analogues. Effect of acyl chain length and position in the substrate molecule on activity and enantioselectivity (1995), Biochemistry, 34, 6400-6407.
[Martinez 1994] Martinez, C.; Nicolas, A.; van Tilbeurgh, H.; Egloff, M.P.; Cudrey, C.; Verger, R.; Cambillau, C. Cutinase, a lipolytic enzyme with a preformed oxyanion hole (1994), Biochemistry, 33, 83-89.
[Mannesse 1997] Mannesse, M.L.M.; de Haas, G.H.; van der Hijden, H.T.W.M.; Egmond, M.R.; Verheij, H.M. Chiral preference of cutinase in the reaction with phosphonate inhibitors (1997), Biochem. Soc. Trans., 25, 165-170.
[Goncalves 2000] Goncalves, A.M.; Serro, A.P.; Aires-Barros, M.R.; Cabral, J.M.S. Effects of ionic surfactants used in reversed micelles on cutinase activity and stability (2000), Biochim. Biophys. Acta, 1480, 92-106.
[Longhi 1999] Longhi, S.; Cambillau, C. Structure-activity of cutinase, a small lipolytic enzyme (1999), Biochim. Biophys. Acta, 1441, 185-196.
[Soliday 1976] Soliday, C.L.; Kolattukudy, P.E. Isolation and characterization of a cutinase from Fusarium roseum culmorum and its immunological comparison with cutinase from F. solani pisi (1976), Arch. Biochem. Biophys., 176, 334-343.
[Egmond 2000] Egmond, M.R.; de Vlieg, J. Fusarium solani pisi cutinase (2000), Biochimie, 82, 1015-1021.
[Ternstrom 2005] Ternstrom, T.; Svendsen, A.; Akke, M.; Adlercreutz, P. Unfolding and inactivation of cutinases by AOT and guanidine hydrochloride (2005), Biochim. Biophys. Acta, 1748, 74-83.
[Melo 2003] Melo, E.P.; Baptista, R.P.; Cabral, J.M.S. Improving cutinase stability in aqueous solution and in reverse micelles by media engineering (2003), J. Mol. Catal. B, 22, 299-306.
[Poulsen 2006] Poulsen, K.R.; S?rensen, T.K.; Duroux, L.; Petersen, E.I.; Petersen, S.B.; Wimmer, R. The interaction of Fusarium solani pisi cutinase with long chain spin label esters (2006), Biochemistry, 45, 9163-9171.
[Sehgal 2007] Sehgal, P.; Bang Nielsen, S.; Pedersen, S.; Wimmer, R.; Otzen, D.E. Modulation of cutinase stability and structure by phospholipid detergents (2007), Biochim. Biophys. Acta, 1774, 1544-1554.
[Otzen 2007] Otzen, D.E.; Giehm, L.; Baptista, R.P.; Kristensen, S.R.; Melo, E.P.; Pedersen, S. Aggregation as the basis for complex behavior of cutinase in different denaturants (2007), Biochim. Biophys. Acta, 1774, 323-333.
[Pedersen 2006] Pedersen, S.; Nesgaard, L.; Baptista, R.P.; Melo, E.P.; Kristensen, S.R.; Otzen, D.E. pH-dependent aggregation of cutinase is efficiently suppressed by 1,8-ANS (2006), Biopolymers, 83, 619-629.
[Baptista 2008] Baptista, R.P.; Pedersen, S.H.; Cabrita, G.J.; Otzen, D.E.; Cabral, J.M.; Melo, E.P. Thermodynamics and mechanism of cutinase stabilization by trehalose (2008), Biopolymers, 89, 538-547.
[Matama 2006] Matama, T.; Vaz, F.; Guebitz, G.M.; Cavaco-Paulo, A. The effect of additives and mechanical agitation in surface modification of acrylic fibres by cutinase and esterase (2006), Biotechnol. J., 1, 842-849.
[Walz 2007] Walz, I.; Schwack, W. Cutinase inhibition by means of insecticidal organophosphates and carbamates. 3. Oxidation of phosphorothionates by chloroperoxidase from Caldariomyces fumago (2007), J. Agric. Food Chem., 55, 8177-8186.
[Araujo 2007] Araujo, R.; Silva, C.; ONeill, A.; Micaelo, N.; Guebitz, G.; Soares, C.M.; Casal, M.; Cavaco-Paulo, A. Tailoring cutinase activity towards polyethylene terephthalate and polyamide 6,6 fibers (2007), J. Biotechnol., 128, 849-857.
[Ruiu 2006] Ruiu, L.; Roque, A.C.; Taipa, M.A.; Lowe, C.R. De novo design, synthesis and screening of a combinatorial library of complementary ligands directed towards the surface of cutinase from Fusarium solani pisi (2006), J. Mol. Recognit., 19, 372-378.
[Brissos 2008a] Brissos, V.; Melo, E.P.; Martinho, J.M.; Cabral, J.M. Biochemical and structural characterisation of cutinase mutants in the presence of the anionic surfactant AOT (2008), Biochim. Biophys. Acta, 1784, 1326-1334.
[Chen 2008] Chen, S.; Tong, X.; Woodard, R.W.; Du, G.; Wu, J.; Chen, J. Identification and characterization of bacterial cutinase (2008), J. Biol. Chem., 283, 25854-25862.
[Nyon 2009] Nyon, M.P.; Rice, D.W.; Berrisford, J.M.; Hounslow, A.M.; Moir, A.J.; Huang, H.; Nathan, S.; Mahadi, N.M.; Bakar, F.D.; Craven, C.J. Catalysis by Glomerella cingulata cutinase requires conformational cycling between the active and inactive states of its catalytic triad (2009), J. Mol. Biol., 385, 226-235.
[Brissos 2008b] Brissos, V.; Eggert, T.; Cabral, J.M.; Jaeger, K.E. Improving activity and stability of cutinase towards the anionic detergent AOT by complete saturation mutagenesis (2008), Protein Eng. Des. Sel., 21, 387-393.
[Pio 2009] Pio, T.; Macedo, G. Cutinases: Properties and industrial applications (2009), Adv. Appl. Microbiol., 66, 77-95.
[Liu 2009] Liu, Z.; Gosser, Y.; Baker, P.J.; Ravee, Y.; Lu, Z.; Alemu, G.; Li, H.; Butterfoss, G.L.; Kong, X.P.; Gross, R.; Montclare, J.K. Structural and functional studies of Aspergillus oryzae cutinase: enhanced thermostability and hydrolytic activity of synthetic ester and polyester degradation (2009), J. Am. Chem. Soc., 131, 15711-15716.
[Eberl 2009] Eberl, A.; Heumann, S.; Brueckner, T.; Araujo, R.; Cavaco-Paulo, A.; Kaufmann, F.; Kroutil, W.; Guebitz, G.M. Enzymatic surface hydrolysis of poly(ethylene terephthalate) and bis(benzoyloxyethyl) terephthalate by lipase and cutinase in the presence of surface active molecules (2009), J. Biotechnol., 143, 207-212.
[Kwon 2009] Kwon, M.A.; Kim, H.S.; Yang, T.H.; Song, B.K.; Song, J.K. High-level expression and characterization of Fusarium solani cutinase in Pichia pastoris (2009), Protein Expr. Purif., 68, 104-109.
[Baker 2012] Baker, P.; Poultney, C.; Liu, Z.; Gross, R.; Montclare, J. Identification and comparison of cutinases for synthetic polyester degradation (2012), Appl. Microbiol. Biotechnol., 93, 229-240.
[Chen 2013] Chen, S.; Su, L.; Chen, J.; Wu, J. Cutinase: characteristics, preparation, and application (2013), Biotechnol. Adv., 31, 1754-1767.
[Dedieu 2013] Dedieu, L.; Serveau-Avesque, C.; Canaan, S. Identification of residues involved in substrate specificity and cytotoxicity of two closely related cutinases from Mycobacterium tuberculosis (2013), PLoS ONE, 8, e66913.